Operon: yniB
Organism: Escherichia coli K-12 MG1655
Source: RegulonDB 14.5
Location: 1808697-1809233, reverse strand
Promoter sequences: the transcription start is the capital letter

Genes in order:
1. yniB (b1726): uncharacterized protein YniB

Transcription units:
- yniB, from promoter yniBp, start -30 from yniB, sequence gcgcctatcatatcgcctttaaagaatgggcgaaaacagatatctacaggtaaactaagtGaaacgacgcgtcttaatcaa. Weak evidence.
